Glycolysis in Pelagibacter ubique (strain HTCC1062)

Class: Carbohydrate degradation

Sub-pathway: pyruvate from D-glyceraldehyde 3-phosphate
Step 3 of 5: 2,3-bisphosphoglycerate-dependent phosphoglycerate mutase, gene gpmA (SAR11_0193), UniProt Q4FP74, EC 5.4.2.11
  (2R)-2-phosphoglycerate = (2R)-3-phosphoglycerate [RHEA:15901]
  Evidence for the pathway: by sequence model
Step 4 of 5: Enolase, gene eno (SAR11_0939), UniProt Q4FM37, EC 4.2.1.11
  (2R)-2-phosphoglycerate = phosphoenolpyruvate + H2O [RHEA:10164]
  Cofactors: Mg(2+)
  Location: Cytoplasm. Secreted. Cell surface
  Evidence for the pathway: by sequence model
